Caption: β-glucan biosynthesis of L. brevis TMW 1.2112. (A) Metabolic pathway of the β-glucan biosynthesis, as suggested from genomic data and proteomic analysis. (B) Suggested maltose operons: malR = transcriptional regulator, MP = maltose phosphorylase, malT = MFS maltose transporter and β-PGM = β-phosphoglucomutase.
Paper: Proteomic Analysis Reveals Enzymes for β-D-Glucan Formation and Degradation in Levilactobacillus brevis TMW 1.2112. Julia A. Bockwoldt, et al. Int J Mol Sci. 2022 Mar;23(6):3393. PMC8951740, F8
Pathway figure: Proteomic Analysis Reveals Enzymes for Beta-D-Glucan Formation and Degradation in Levilactobacillus brevis TMW 1.2112
